MNXR204386: reaction in the MetaNetX namespace

Reaction: Cob(II)alamin (MNXM1582113) [side 1] + H(+) (MNXM1) [side 1] + ADP (MNXM40333) [side 1] + phosphate (MNXM9) [side 1] = Cob(II)alamin (MNXM1582113) [side 2] + ATP (MNXM3) [side 1] + H2O (WATER) [side 1]
Mass and charge balanced. Transport between compartments.
Compounds:
- Cob(II)alamin (MNXM1582113; vmhM:cbl2), C62H88CoN13O14P, charge 0, SMILES [Co+2].[H]/N=C(\O)C[C@H]1[C@H]2N=C(C(C)=C3N=C(C=C4N=C(C(C)=C5N[C@]2(C)[C@@](C)(C/C(O)=N/[H])[C@@H]5CC/C([O-])=N\[H])[C@@](C)(C/C(O)=N\[H])[C@@H]4CC/C([O-])=N\[H])C(C)(C)[C@@H]3CC/C([O-])=N\[H])[C@]1(C)CCC(O)=NC[C@@H](C)OP(=O)(O)O[C@H]1[C@@H](O)[C@@H]([N+]2=CNC3=C2C=C(C)C(C)=C3)O[C@@H]1CO
- H(+) (MNXM1; mnx:PROTON), H, charge 1, SMILES [H+]
- ADP (MNXM40333; chebi:456216), C10H12N5O10P2, charge -3, SMILES NC1=NC=NC2=C1N=CN2[C@@H]1O[C@H](COP(=O)([O-])OP(=O)([O-])[O-])[C@@H](O)[C@H]1O
- phosphate (MNXM9; chebi:43474), HO4P, charge -2, SMILES [H]OP(=O)([O-])[O-]
- ATP (MNXM3; chebi:30616), C10H12N5O13P3, charge -4, SMILES NC1=NC=NC2=C1N=CN2[C@@H]1O[C@H](COP(=O)([O-])OP(=O)([O-])OP(=O)([O-])[O-])[C@@H](O)[C@H]1O
- H2O (WATER; mnx:WATER), H2O, charge 0, SMILES [H]O[H]

The same reaction in each source database:
- VMH CBL2abc: Water [cytosol] + ATP [cytosol] + Cob(II)alamin [extracellular] => h [cytosol] + ADP [cytosol] + hydrogenphosphate [cytosol] + Cob(II)alamin [cytosol]
- VMH CBL2abcpp: Water [cytosol] + ATP [cytosol] + Cob(II)alamin [periplasm] => h [cytosol] + ADP [cytosol] + hydrogenphosphate [cytosol] + Cob(II)alamin [cytosol]
